RHEA:11984: progesterone monooxygenase

Enzyme classification: EC 1.14.99.4, progesterone monooxygenase
Equation: progesterone + AH2 + O2 = testosterone acetate + A + H2O
Left side:
- progesterone: CHEBI:17026; formula C21H30O2, charge 0; SMILES CC(=O)[C@H]1CC[C@H]2[C@@H]3CCC4=CC(=O)CC[C@]4(C)[C@H]3CC[C@]12C
- AH2 [hydrogen donor]: CHEBI:17499; formula H2R, charge 0; SMILES [H]*[H]
- O2 [dioxygen]: CHEBI:15379; formula O2, charge 0; SMILES O=O
Right side:
- testosterone acetate: CHEBI:16524; formula C21H30O3, charge 0; SMILES CC(=O)O[C@H]1CC[C@H]2[C@@H]3CCC4=CC(=O)CC[C@]4(C)[C@H]3CC[C@]12C
- A [hydrogen acceptor]: CHEBI:13193; formula R, charge 0; SMILES *
- H2O [water]: CHEBI:15377; formula H2O, charge 0; SMILES O
Reaction SMILES (left to right): [H][C@@]12CCC3=CC(=O)CC[C@]3(C)[C@@]1([H])CC[C@]1(C)[C@@H](C(C)=O)CC[C@@]21[H].[H]*[H].O=O>>[H][C@@]12CCC3=CC(=O)CC[C@]3(C)[C@@]1([H])CC[C@]1(C)[C@@H](OC(C)=O)CC[C@@]21[H].*.[H]O[H]
Status: approved, chemically balanced.
Gene Ontology function: GO:0050214 progesterone monooxygenase activity
Cross-references: MetaCyc PROGESTERONE-MONOOXYGENASE-RXN; KEGG R02212

Literature: PMID:5950688
